Organism: Salmonella newport (strain SL254)

Sub-pathway: L-seryl-tRNA(Sec) from L-serine and tRNA(Sec)
Step 1 of 1: Serine--tRNA ligase, gene serS (SNSL254_A0997), UniProt B4T128, EC 6.1.1.11
  tRNA(Ser) + L-serine + ATP = L-seryl-tRNA(Ser) + AMP + diphosphate + H(+) [RHEA:12292]
  tRNA(Sec) + L-serine + ATP = L-seryl-tRNA(Sec) + AMP + diphosphate + H(+) [RHEA:42580]
  Location: Cytoplasm
  Evidence for the pathway: by sequence model

Sub-pathway: selenocysteinyl-tRNA(Sec) from L-seryl-tRNA(Sec) (bacterial route)
Step 1 of 1: L-seryl-tRNA(Sec) selenium transferase, gene selA (SNSL254_A3961), UniProt B4SWN1, EC 2.9.1.1
  L-seryl-tRNA(Sec) + selenophosphate + H(+) = L-selenocysteinyl-tRNA(Sec) + phosphate [RHEA:22728]
  Cofactors: pyridoxal 5'-phosphate
  Location: Cytoplasm
  Function: Converts seryl-tRNA(Sec) to selenocysteinyl-tRNA(Sec) required for selenoprotein biosynthesis.
  Evidence for the pathway: by sequence model

Pathway: selenocysteinyl-tRNA(Sec) biosynthesis (aminoacyl-trna biosynthesis) in Salmonella newport (strain SL254).
